Curated chemical-gene interactions, Comparative Toxicogenomics Database
Organism: Cavia porcellus

Interactions in context:
- the compound inhibits the reaction [Tetrachlorodibenzodioxin results in increased activity of AHR protein] (PMID 12644593)

Compound: 3'-dimethylaminoflavone (MeSH C503868)
